Curated chemical-gene interactions, Comparative Toxicogenomics Database
Organism: organism not stated

Effects on cell and tissue processes:
- [the compound results in increased negative regulation of potassium ion transmembrane transporter activity] which results in decreased Intermediate conductance calcium-activated potassium channel activity (PMID 32717242)
- the compound results in increased negative regulation of potassium ion transmembrane transporter activity (PMID 32717242)

Compound: TRAM 34 (MeSH C411671)
